A compound

[Properties]
* Formula: C18H17F2NO5
* Exact mass: 365.1075
* Mol weight: 365.33

The compound described above: CGP 28-392
KEGG compound C13761
Also called: CGP 28 392

[Cross-references]
* PubChem: 586347
* ChEBI: 34600
* J-GLOBAL: J22.092B
